Pathway figure: Ubiquitin System and A20: Implications in Health and Disease
Paper: The Ubiquitin System and A20: Implications in Health and Disease. E.C. Mooney, et al. J Dent Res. 2021 Jan;100(1):10-20. PMC7755949, F3
Candidate Homo sapiens genes, from OCR of the figure and alias matching: TRADD, TRAF2, TAB2, TAB1, CYLD, TAB3, BCL10, TRAF6

Caption: Regulation of NF-κB by ubiquitination and the deubiquitinases: A20, CYLD, and Cezanne. In the initiation of NF-κB signaling, ligand binding to a variety of immune sensors such as TNFR, IL-1R, TCR, and TLR results in the recruitment of TRAFs to the receptors. TRAF2 is recruited with a protein complex, which consists of multiple adaptor proteins, including TRADD, RIP1, and ubiquitin ligases: cIAP1 and cIAP2. cIAP promotes Lys63-linked polyubiquitination on both RIP1 and TRAF2 but also on themselves to generate a binding platform, allowing the subsequent attachment of further distal components. Polyubiquitinated RIP1 is recognized by the binding partners TAB1 and TAB2/TAB3. The Lys63-linked polyubiquitin chains also can bind the IKK regulatory subunit, NEMO. Due to the new proximity between the TAK1 and IKK, TAK1 phosphorylates IKKβ at 2 serine residues, resulting in the activation of IKK and rapid phosphorylation of IκBα. Subsequent ubiquitination of IκBα can now be carried out by E3 ligase, SCF-βTrCP. Although polyubiquitinated IκBα remains attached to NF-κB dimers, it is selectively degraded by the 26S proteasome, allowing the nuclear translocation of NF-κB, where it induces the activation of NF-κB through the transcription of NF-κB responsive genes. Conversely, once TRAF6 is activated, it functions as an E3 ubiquitin ligase and, together with the ubiquitin E2 complex, UBC13 and UEV1A, catalyzes the synthesis of Lys63-linked polyubiquitin chains onto itself as well as NEMO. Similar enzymatic events mentioned above follow, resulting in the ultimate degradation of IκBα by the 26S proteasome, allowing the nuclear translocation and activation of NF-κB–dependent genes (). Lys63-linked polyubiquitin chains also are found to be bound to MALT1, which is a part of the CBM (CARMA1/BCL-10/MALT1) complex downstream of TCR, aiding in the activation of NF-κB signaling (). Deubiquitinating enzymes (A20, Cezanne, and CYLD) negatively regulate the NF-κB pathway by cleaving the Lys63-linked polyubiquitin chains from various target molecules, as denoted by black squares (; ; ). In the case of TNFR signaling, RIP1 can be subjected to the deubiquitinase function of all these enzymes, interfering with ubiquitin-mediated protein-protein interactions, thereby inhibiting downstream NF-κB activation. Furthermore, A20 and CYLD were also shown to inhibit NF-κB activation by the Lys63-linked deubiquitination and subsequent inactivation of TRAF6. Uniquely, A20 also can remove Lys63-linked polyubiquitin chains from MALT1 downstream of T- and B-cell antigen receptors. In addition, via its specialized E3 ligase activity, A20 adds Lys48-linked polyubiquitin chains to RIP1 and UBC13 for their subsequent degradation, as shown in pink squares (). BCL-10, B-cell lymphoma 10; CARMA1, caspase recruitment domain-containing membrane-associated guanylate kinase protein 1; cIAP1 and 2, cellular inhibitor of apoptosis 1 and 2; IKK, IκB kinase complex; IL-1R, interleukin 1 receptor; MALT1, mucosa-associated lymphoid tissue lymphoma translocation protein; NEMO, NF-κB essential modulator; RIP1, receptor interacting protein 1; SCF-βTrCP, Skp1-Cull-F-box ligase containing the F-box protein βTrCP; TAB1,2,3, TAK1-binding protein 1,2,3; TAK1, TGFβ-activated kinase 1; TCR, T-cell receptor; TNFR, tumor necrosis factor receptor; TRADD, tumor necrosis factor receptor type 1–associated DEATH domain; TRAF, TNF receptor-associated factor; UBC13, ubiquitin-conjugating 13; UEV1A, ubiquitin-conjugating enzyme E2 variant 1A.
